RHEA:46864: lipid IVA palmitoyltransferase

Enzyme classification: EC 2.3.1.251, lipid IVA palmitoyltransferase
Equation: lipid A (E. coli) + a 1-hexadecanoyl-2-acyl-sn-glycero-3-phosphocholine = hepta-acyl lipid A (E. coli) + a 2-acyl-sn-glycero-3-phosphocholine
Left side:
- lipid A (E. coli) [lipid A(4−) (E. coli)]: CHEBI:134257; formula C94H174N2O25P2, charge -4; SMILES CCCCCCCCCCCCCC(=O)O[C@H](CCCCCCCCCCC)CC(=O)O[C@@H]1[C@@H](NC(=O)C[C@@H](CCCCCCCCCCC)OC(=O)CCCCCCCCCCC)[C@H](OC[C@H]2O[C@H](OP(=O)([O-])[O-])[C@H](NC(=O)C[C@H](O)CCCCCCCCCCC)[C@@H](OC(=O)C[C@H](O)CCCCCCCCCCC)[C@@H]2O)O[C@H](CO)[C@H]1OP(=O)([O-])[O-]
- a 1-hexadecanoyl-2-acyl-sn-glycero-3-phosphocholine [1-palmitoyl-2-acyl-sn-glycero-3-phosphocholine]: CHEBI:77369; formula C25H49NO8PR, charge 0; SMILES *C(=O)O[C@H](COC(=O)CCCCCCCCCCCCCCC)COP(=O)([O-])OCC[N+](C)(C)C
Right side:
- hepta-acyl lipid A (E. coli) [palmitoyllipid A(4−)]: CHEBI:87048; formula C110H204N2O26P2, charge -4; SMILES CCCCCCCCCCCCCCCC(=O)O[C@H](CCCCCCCCCCC)CC(=O)N[C@H]1[C@@H](OP(=O)([O-])[O-])O[C@H](CO[C@@H]2O[C@H](CO)[C@@H](OP(=O)([O-])[O-])[C@H](OC(=O)C[C@@H](CCCCCCCCCCC)OC(=O)CCCCCCCCCCCCC)[C@H]2NC(=O)C[C@@H](CCCCCCCCCCC)OC(=O)CCCCCCCCCCC)[C@@H](O)[C@@H]1OC(=O)C[C@H](O)CCCCCCCCCCC
- a 2-acyl-sn-glycero-3-phosphocholine [2-acyl-sn-glycero-3-phosphocholine]: CHEBI:57875; formula C9H19NO7PR, charge 0; SMILES [1*]C(=O)O[C@H](CO)COP(=O)([O-])OCC[N+](C)(C)C
Reaction SMILES (left to right): CCCCCCCCCCCCCC(=O)O[C@H](CCCCCCCCCCC)CC(=O)O[C@@H]1[C@@H](NC(=O)C[C@@H](CCCCCCCCCCC)OC(=O)CCCCCCCCCCC)[C@H](OC[C@H]2O[C@H](OP(=O)([O-])[O-])[C@H](NC(=O)C[C@H](O)CCCCCCCCCCC)[C@@H](OC(=O)C[C@H](O)CCCCCCCCCCC)[C@@H]2O)O[C@H](CO)[C@H]1OP(=O)([O-])[O-].*C(=O)O[C@H](COC(=O)CCCCCCCCCCCCCCC)COP(=O)([O-])OCC[N+](C)(C)C>>CCCCCCCCCCCCCCCC(=O)O[C@H](CCCCCCCCCCC)CC(=O)N[C@H]1[C@@H](OP(=O)([O-])[O-])O[C@H](CO[C@@H]2O[C@H](CO)[C@@H](OP(=O)([O-])[O-])[C@H](OC(=O)C[C@@H](CCCCCCCCCCC)OC(=O)CCCCCCCCCCCCC)[C@H]2NC(=O)C[C@@H](CCCCCCCCCCC)OC(=O)CCCCCCCCCCC)[C@@H](O)[C@@H]1OC(=O)C[C@H](O)CCCCCCCCCCC.[1*]C(=O)O[C@H](CO)COP(=O)([O-])OCC[N+](C)(C)C
Status: approved, chemically balanced.
Cross-references: EcoCyc RXN0-1842; MetaCyc RXN0-1842; KEGG R11223
Specific form of: a lipid A + a 1,2-diacyl-sn-glycero-3-phosphocholine = a hepta-acyl lipid A + a 2-acyl-sn-glycero-3-phosphocholine (RHEA:74275)

Enzymes curated in Swiss-Prot (7 proteins, 7 organisms):
- Escherichia coli (strain K12): pagP, Lipid A palmitoyltransferase PagP (P37001; experimental; PMID:11013210)
- Escherichia coli (strain ATCC 55124 / KO11FL): pagP, Lipid A palmitoyltransferase PagP (E8Y6Y6; by sequence model)
- Escherichia coli (strain ATCC 9637 / CCM 2024 / DSM 1116 / LMG 11080 / NBRC 13500 / NCIMB 8666 / NRRL B-766 / W): pagP, Lipid A palmitoyltransferase PagP (E0J1Q4; by sequence model)
- Escherichia coli (strain UTI89 / UPEC): pagP, Lipid A palmitoyltransferase PagP (Q1RET8; by sequence model)
- Escherichia coli O157:H7: pagP, Lipid A palmitoyltransferase PagP (Q8XBR9; by sequence model)
- Escherichia coli O6:H1 (strain CFT073 / ATCC 700928 / UPEC): pagP, Lipid A palmitoyltransferase PagP (Q8FJZ7; by sequence model)
- Escherichia coli O6:K15:H31 (strain 536 / UPEC): pagP, Lipid A palmitoyltransferase PagP (Q0TK50; by sequence model)

Literature: PMID:11013210, PMID:20826347
